Subunit: GSTZ1
Organism: Homo sapiens

Complexes listed under this subunit:
GSTZ1 x2 [PDB; PDB:8e8p]